# YES1 protein (gene YES1, UniProt A7MB57, BMDBP00179)

Organism: Bos taurus
Type: enzyme
General function: Involved in ATP binding

## Associated metabolites
D-Glucose; ADP; Phosphate